Organism: Homo sapiens

Complexes listed under this subunit:
1. [this subunit], PPIE [PDB; PDB:7zey]
2. PSIP1, [this subunit] [PDB; PDB:2msr]
3. [this subunit], CDCA8 [PDB; PDB:7u5v]
4. MEN1 x2, PSIP1 x2, [this subunit] x2 [PDB; PDB:3u88]
5. [this subunit] x2 [PDB; PDB:6u9m, PDB:6u9n, PDB:6u9k, PDB:6u9r]
6. MEN1, [this subunit] [PDB; PDB:9c4v, PDB:9c4s, PDB:9c4t, PDB:9c4u, PDB:3u85, PDB:4gq6]

Subunit: KMT2A